EC 4.2.3.120: (-)-beta-pinene synthase (BRENDA)
Reaction: geranyl diphosphate = (-)-beta-pinene + diphosphate
Class: Lyases > Carbon-oxygen lyases > Acting on phosphates
Synonyms: (-)-(1S,5S)-pinene synthase, (-)-pinene synthase, ag9, beta-geraniolene synthase, cyclase II, mono-tps, QH6, TPS-(-)apin1, TPS-(-)bpin1, TPS-(-)bpin2, TPS2, TPS3
KEGG pathways: Biosynthesis of secondary metabolites; Monoterpenoid biosynthesis
MetaCyc pathways: monoterpene biosynthesis; oleoresin monoterpene volatiles biosynthesis

Bohlmann, J.; Steele C.L.; Croteau, R. Monoterpene synthases from grand fir (Abies grandis): cDNA isolation, characterization, and functional expression of myrcene synthase, (-)-(4S)-limonene synthase, and (-)-(1S,5S)-pinene synthase (1997), J. Biol. Chem., 272, 21784-21792.
Organisms: Abies grandis
Protein: ag3 (O24475)
Substrates and products: geranyl diphosphate -> (-)-beta-pinene + diphosphate (product: products are (-)-alpha-pinene and (-)-beta pinene)
Activators (+): activity increases upon stem wounding
Source tissue: stem (activity increases upon stem wounding)
Post-translational modification: proteolytic modification (sequence contains a putative N-terminal plastid targeting signal)
Subunits: x * 71500, calculated
Molecular weight: 71500 Da (x * 71500, calculated)

Gijzen, M.; Lewinsohn, E.; Croteau, R Characterization of the constitutive and wound-inducible monoterpene cyclases of grand fir (Abies grandis) (1991), Arch. Biochem. Biophys., 289, 267-273.
Organisms: Abies grandis
Protein: isoform VI
Substrates and products: geranyl diphosphate -> (-)-beta-pinene + diphosphate (product: products are 31.9% (-)-alpha-pinene and 63.9% (-)-beta-pinene, plus 4.2% myrcene)
Activators (+): enzyme activity increases upon wounding
Source tissue: stem (sapling stem)
Subunits: x * 62000, SDS-PAGE
Molecular weight: 62000 Da (x * 62000, SDS-PAGE)
Purification: partial

Wagschal, K.C.; Pyun H.J.; Coates, R.M.; Croteau, R. Monoterpene biosynthesis: Isotope effects associates with bicyclic olefin formation catalyzed by pinene synthases from sage (Salvia officinalis) (1994), Arch. Biochem. Biophys., 308, 477-487.
Organisms: Salvia officinalis
Substrates and products: geranyl diphosphate -> (-)-beta-pinene + diphosphate (product: 25% (-)-alpha-pinene, 31% (-)-camphene, 24% (-)beta-pinene); product distribution varies with deuterium substitution at C4 and C10 of substrate. Kinetic isotope effects strongly indicate multiple bicyclic olefin production through the partitioning of common carbocation intermediates

Croteau, R.; Wheeler, C.J. Isotopically sensitive branching in the formation of cyclic monoterpenes: Proof that (-)-alpha-pinene and (-)-beta-pinene are synthesized by the same monoterpene cyclase via deprotonation of a common intermediate (1987), Biochemistry, 26, 5383-5389.
Organisms: Salvia officinalis
Substrates and products: geranyl diphosphate -> (-)-beta-pinene + diphosphate (product: main products are (-)-alpha-pinene, (-)-beta-pinene and camphene. Primary deuterium isotope effects suggest that (-)-alpha-pinene and (-)-beta-pinene derive from alternative deprotonation of a common enzymatic intermediate)

Croteau, R.; Satterwhite, D.M.; Cane, D.E.; Chang, C.C. Biosynthesis of monoterpenes: Enantioselectivity in the enzymatic cyclization of (+)- and (-)-linalyl pyrophospahte to (+)- and (-) pinene and (+)- and (-)-camphene (1988), J. Biol. Chem., 263, 10063-10071.
Organisms: Salvia officinalis
Protein: isoform cyclase II
Substrates and products: (3R)-linalyl diphosphate -> (-)-beta-pinene + diphosphate (product: products are (-)-alpha-pinene, (-)-beta-pinene, and (-)-camphene); (3S)-linalyl diphosphate -> (-)-beta-pinene + diphosphate (product: products are (-)-alpha-pinene, (-)-beta-pinene, and (-)-camphene); geranyl diphosphate -> (-)-beta-pinene + diphosphate (product: products are (-)-alpha-pinene, (-)-beta-pinene, and (-)-camphene); substrates geranyl, neryl, and (3S)-linalyl diphosphate yield exclusively the (-)-isomer series, whereas (3R)-linalyl diphosphate affords the (+)-isomers at low rates; neryl diphosphate -> (-)-beta-pinene + diphosphate (product: products are (-)-alpha-pinene, (-)-beta-pinene, and (-)-camphene)
KM: 0.0023 mM for neryl diphosphate (pH 7.2, 30°C); 0.0031 mM for geranyl diphosphate (pH 7.2, 30°C); 0.0036 mM for (3S)-linalyl diphosphate (pH 7.2, 30°C); 0.0036 mM for (3R)-linalyl diphosphate (pH 7.2, 30°C)

Croteau, R.; Satterwhite, D.M. Biosynthesis of monoterpenes: Stereochemical implications of acyclic and monocyclic olefin formation by (+)- and (-)-pinene cyclases from sage (1989), J. Biol. Chem., 264, 15309-15315.
Organisms: Salvia officinalis
Substrates and products: geranyl diphosphate -> (-)-beta-pinene (product: products are 28% (-)-alpha-pinene, 35% (-)-beta-pinene, 24% (+)-camphene, 5% (+)-limonene, plus some terpinolene and myrcene); bicyclic products pinene and camphene are derived via the cyclization of the bound, tertiary intermediate (3R)-linalyl diphosphate. Limonene is formed via conformational foldings in addition to the cisoid,anti-endo-pattern. In the case of geranyl diphosphate, a preassociation mechanism is suggested in which optimum folding of the terpenyl chain precedes the initial ionization step
KM: 0.003 mM for geranyl diphosphate (pH 6.5, 30°C)

Lewinsohn, E.; Gijzen, M.; Croteau, R. Wound-inducible pinene cyclase from grand fir: Purification, characterization, and renaturation after SDS-PAGE (1992), Arch. Biochem. Biophys., 293, 167-173.
Organisms: Abies grandis
Substrates and products: geranyl diphosphate -> (-)-beta-pinene + diphosphate (product: about 40% (-)-alpha-pinene and 60% (-)-beta-pinene)
Metals and ions: Mg2+ (very poor substitute for Mn2+); Mn2+ (absolutely required, Km value 0.03 mM); Cu2+, Cd2+, Co2+, Ni2+ and Zn2+ are ineffective
Inhibitors (-): 4-hydroxymercuribenzoate; alpha-pinene; diethyldicarbonate; diphosphate; phosphate
IC50: 0.0019 mM for 4-hydroxymercuribenzoate (pH 7.8, temperature not specified in the publication); 0.17 mM for diphosphate (pH 7.8, temperature not specified in the publication); 0.64 mM for diethyldicarbonate (pH 7.8, temperature not specified in the publication); 51 mM for phosphate (pH 7.8, temperature not specified in the publication)
KM: 0.006 mM for geranyl diphosphate (pH 7.8, temperature not specified in the publication)
Source tissue: stem
Subunits: monomer (1 * 62000, SDS-PAGE)
Molecular weight: 62000 Da (1 * 62000, SDS-PAGE); 63000 Da (gel filtration)
pH optimum: 7.8
pH range: 7 (80% of maximum activity); 8.3 (80% of maximum activity)
Temperature optimum: 42 °C
Storage: purified enzyme, stable at 4°C, in 50 mM Hepes, pH 7.8, for at least 3 weeks, at -20°C, stable for several months
Renaturation: renaturation after SDS-PAGE in 1% Tween 20

Pyun, H.J.; Wagschal, K.C.; Jung, D.; Coates, R.M.; Croteau, R. Stereochemistry of the proton elimination in the formation of (+)- and (-)-alpha-pinene by monoterpene cyclases from sage (Salvia officinalis) (1994), Arch. Biochem. Biophys., 308, 488-496.
Organisms: Salvia officinalis
Substrates and products: geranyl diphosphate -> (-)-beta-pinene + diphosphate (product: products are (-)-alpha-pinene, (-)-beta-pinene, and (-)-camphene); enzymes removes the C4-proS-hydrogen of the substrate, the C3 proton of the corresponding pinyl cation, with a stereoselectivity exceeding 78% in the formation of (-)-alpha-pinene
Names used: cyclase II

Lucker, J.; El Tamer, M.K.; Schwab, W.; Verstappen, F.W.; van der Plas, L.H.; Bouwmeester, H.J.; Verhoeven, H.A. Monoterpene biosynthesis in lemon (Citrus limon). cDNA isolation and functional analysis of four monoterpene synthases (2000), Eur. J. Biochem., 269, 3160-3171.
Organisms: Citrus limon
Protein: Q8L5K2
Substrates and products: geranyl diphosphate -> (-)-beta-pinene + diphosphate (product: products are beta-pinene (81.4%, almost exclusively (-)-beta-pinene), sabinene (11%), alpha-pinene (4.1%), limonene (3.5%) and a trace of gamma-terpinene)
Metals and ions: Mg2+ (or Mn2+, Mn2+ is preferred over Mg2+); Mn2+ (or Mg2+, Mn2+ is preferred over Mg2+, optimum concentration 0.6 mM)
KM: 0.0031 mM for geranyl diphosphate (pH 7.0, 30°C)
Source tissue: fruit (glants of fruit lavedo and fruit peel)
Cloning: expression in Escherichia coli

Lu, S.; Xu, R.; Jia, J.W.; Pang, J.; Matsuda, S.P.T.; Chen, X-Y. Cloning and functional characterization of a beta-pinene synthase from Artemisia annua that shows a circadian pattern of expression (2002), Plant Physiol., 130, 477-486.
Organisms: Artemisia annua
Protein: QH6 (Q94G53)
Substrates and products: geranyl diphosphate -> (-)-beta-pinene + diphosphate (product: products are (-)-alpha-pinene and (-)-beta-pinene, in a ratio of 6:94)
Expression: down-regulated (transcript levels are transiently reduced following mechanical wounding or fungal elicitor treatment); under a photoperiod of 12 h/12 h (light/dark), the abundance of QH6 transcripts fluctuates in a diurnal pattern that ebbs around 3 h before daybreak, i.e. 9th h in the dark phase, and peaks after 9 h in light, i.e. 9th h in the light phase. The contents of (-)--pinene in juvenile leaves and in emitted volatiles also vary in a diurnal rhythm, correlating strongly with mRNA accumulation
Source tissue: leaf (juvenile leaf)
Names used: QH6

Hyat, D.C.; Croteau, R. Mutational analysis of a monoterpene synthase reaction: altered catalysis through directed mutagenesis of (-)-pinene synthase from Abies grandis (2005), Arch. Biochem. Biophys., 439, 222-233.
Organisms: Abies grandis
Protein: ag3 (O24475)
Substrates and products: geranyl diphosphate -> (-)-beta-pinene + diphosphate products are 29% (-)-alpha-pinene, 63% (-)-beta-pinene, 1.8% myrcene, 3.6% limonene
Localisation: chloroplast
Variants: C372S replacement with corresponding residue of (-)-camphene synthase, 97% of wild-type activity. Mutant produces an increased proportion of (-)-alpha-pinene and a correspondingly decreased proportion of (-)-beta-pinene, while the levels of total pinenes remains relatively constant; C372S/C480S replacement with corresponding residue of (-)-camphene synthase, 72% of wild-type activity. Mutant produces an increased proportion of (-)-alpha-pinene and a correspondingly decreased proportion of (-)-beta-pinene; C372S/F597W replacement with corresponding residue of (-)-camphene synthase, 100% of wild-type activity. Mutant produces an increased proportion of (-)-alpha-pinene and a correspondingly decreased proportion of (-)-beta-pinene; C372S/F597W/S485C/F597W replacement with corresponding residue of (-)-camphene synthase, 99% of wild-type activity. Mutant produces about 80%(-)-alpha-pinene and 10% (-)-beta-pinene; C372S/S485C replacement with corresponding residue of (-)-camphene synthase, 92% of wild-type activity. Mutant produces an increased proportion of (-)-alpha-pinene and a correspondingly decreased proportion of (-)-beta-pinene; C480S replacement with corresponding residue of (-)-camphene synthase, 97% of wild-type activity. Mutant produces an increased proportion of (-)-alpha-pinene and a correspondingly decreased proportion of (-)-beta-pinene, while the levels of total pinenes remains relatively constant; C480S/F597W replacement with corresponding residue of (-)-camphene synthase, 7% of wild-type activity. Mutant produces an increased proportion of (-)-alpha-pinene and a correspondingly decreased proportion of (-)-beta-pinene; C480S/S485C replacement with corresponding residue of (-)-camphene synthase, 70% of wild-type activity. Mutant produces an increased proportion of (-)-alpha-pinene and a correspondingly decreased proportion of (-)-beta-pinene; F597W replacement with corresponding residue of (-)-camphene synthase, 73% of wild-type activity. Mutant produces an increased proportion of (-)-alpha-pinene and a correspondingly decreased proportion of (-)-beta-pinene, while the levels of total pinenes remains relatively constant; replacement of selected amino acid residues in (-)-pinene synthase with the corresponding residues from (-)-camphene synthase in an effort to identify the amino acids responsible for the catalytic diVerences. The approach produces an enzyme in which more than half of the product is channeled through an alternative pathway. Several (-)-pinene synthase to (-)-camphene synthase amino acid substitutions are necessary before catalysis is significantly altered; S485C replacement with corresponding residue of (-)-camphene synthase, 100% of wild-type activity. Mutant produces an increased proportion of (-)-alpha-pinene and a correspondingly decreased proportion of (-)-beta-pinene, while the levels of total pinenes remains relatively constant; S485C/F597W replacement with corresponding residue of (-)-camphene synthase, 68% of wild-type activity. Mutant produces an increased proportion of (-)-alpha-pinene and a correspondingly decreased proportion of (-)-beta-pinene
Crystal structure: modeling of amino acid sequence onto the crystal structures of tobacco 5-epi-aristolochene synthase and bornyl diphosphate synthase and comparison with (-)-camphene synthase
Cloning: expression in Escherichia coli
Names used: (-)-pinene synthase

Savage, T.J.; Ichii, H.; Hume, S.D.; Little, D.B.; Croteau, R. Monoterpene synthases from gymnosperms and angiosperms: stereospecificity and inactivation by cysteinyl- and arginyl-directed modifying reagents (1995), Arch. Biochem. Biophys., 320, 257-265.
Organisms: Pinus contorta
Protein: isoform cyclase IV
Substrates and products: (3R)-linalyl diphosphate -> myrcene + diphosphate; (3S)-linalyl diphosphate -> (-)-beta-pinene + diphosphate (product: 63% (-)-beta-pinene, 25.8% (+-)carene, and 6.7% alpha-pinene in almost racemic mixture.Products are exactly the same as with geranyl diphosphate); geranyl diphosphate -> (-)-beta-pinene + diphosphate (product: 63% (-)-beta-pinene, 25.8% (+-)carene, and 6.7% alpha-pinene in almost racemic mixture. (+)-alpha-pinene arises from the rare isomerization of geranyl diphosphate to (3R)-linalyl diphosphate)
Inhibitors (-): enzyme is inactivated by thiol-modifying agents, coincubation with substrate and metal-ion cofactor does not protect; Phenylglyoxal (inactivation, coincubation with substrate and metal-ion cofactor reduces the rate of inactivation by 10-fold)
KM: 0.001 mM for (3S)-linalyl diphosphate (pH 7.0, 31°C); 0.0025 mM for geranyl diphosphate (pH 7.0, 31°C); 0.0032 mM for (3R)-linalyl diphosphate (pH 7.0, 31°C)

Bohlmann, J.; Phillips, M.; Ramachandiran, V.; Katoh, S.; Croteau, R. cDNA cloning, characterization, and functional expression of four new monoterpene synthase members of the Tpsd gene family from grand fir (Abies grandis) (1999), Arch. Biochem. Biophys., 368, 232-243.
Organisms: Abies grandis
Protein: ag9 (Q9M7D0)
Substrates and products: geranyl diphosphate -> (-)-beta-pinene + diphosphate (product: 42% terpinolene, 18% (-)-alpha-pinene, 11% (-)-limonene, 10% (-)-beta-pinene plus several minor products); entire product set is derived in stereochemically consistent fashion via (-)-3S-linalyl diphosphate as intermediate
Post-translational modification: proteolytic modification (sequence contains a putative plastid targeting signal)
Cloning: expression in Escherichia coli
Names used: ag9

Phillips, M.; Savage, T.; Croteau, R. Monoterpene synthases of loblolly pine (Pinus taeda) produce pinene isomers and enantiomers (1999), Arch. Biochem. Biophys., 372, 197-204.
Organisms: Pinus taeda
Protein: isoform synthase III
Substrates and products: geranyl diphosphate -> (+)-beta-pinene + diphosphate (product: main product)
Metals and ions: K+ (required, Km value 7.5 mM); Mn2+ (absolutely required); not effective: Li+, Na+, Rb+, Cs+
Inhibitors (-): geranyl diphosphate (substrate inhibition above 0.05 mM)
Source tissue: stem
Molecular weight: 65000 Da (gel fitration)
pH optimum: 6.1
pH range: 5.7 (half-maximal activity); 7.9 (half-maximal activity)

Gambliel, H.; Croteau, R. Pinene cyclases I and II. Two enzymes from sage (Salvia officinalis) which catalyze stereospecific cyclizations of geranyl pyrophosphate to monoterpene olefins of opposite configuration (1984), J. Biol. Chem., 259, 740-748.
Organisms: Salvia officinalis
Substrates and products: geranyl diphosphate -> (-)-beta-pinene + diphosphate (product: products are (-)-camphene, (-)-alpha-pinene, (-)-beta-pinene, (-)-limonene and myrcene); each product exhibits the same absolute configuration at the center derived from C-6 of geranyl diphosphate, i e. the isopropylidene-substituted carbon
Metals and ions: Mg2+ (or Mn2+, required. Mg2+ is preferred over Mn2+); Mn2+ (or Mn2+, required. Mg2+ is preferred over Mn2+, Mn2+ shows 60-70% of the activity with Mg2+)
Inhibitors (-): 4-hydroxymercuribenzoate; diphosphate; N-ethylmaleimide
Localisation: soluble
Source tissue: leaf (immature leaf)
Molecular weight: 95000 Da (gel filtration)
pH optimum: 6
pI: 4.5 (or below, isoelectric focusing)
Names used: cyclase II

McKay, S.A.; Hunter, W.L.; Godard, K.A.; Wang, S.X.; Martin, D.M.; Bohlmann, J.; Plant, A.L. Insect attack and wounding induce traumatic resin duct development and gene expression of (-)-pinene synthase in Sitka spruce (2003), Plant Physiol., 133, 368-378.
Organisms: Picea sitchensis
Protein: Q6XDB5
Substrates and products: geranyl diphosphate -> (-)-beta-pinene + diphosphate (product: products are (-)-alpha-pinene and (-)-beta-pinene, in a ratio of about 35:10)
Expression: up-regulated (significant increase in transcript level in the leaders of lateral branches of weevil-attacked and mechanically wounded trees)
Source tissue: branch
Cloning: expression in Escherichia coli
Names used: mono-tps; TPS2

Hall, D.; Yuen, M.; Jancsik, S.; Quesada, A.; Dullat, H.; Li, M.; Henderson, H.; Arango-Velez, A.; Liao, N.; Docking, R.; Chan, S.; Cooke, J.; Breuil, C.; Jones, S.; Keeling, C.; Bohlmann, J. Transcriptome resources and functional characterization of monoterpene synthases for two host species of the mountain pine beetle, lodgepole pine (Pinus contorta) and jack pine (Pinus banksiana) (2013), BMC Plant Biol., 13, 80.
Organisms: Pinus banksiana, Pinus contorta
Protein: TPS-(-)Bpin1 (R9QMR0), TPS-(-)Bpin2 (R9QMW5) [Pinus banksiana]; TPS-(-)Bpin1 (R9QMR0), TPS-(-)Apin1 (R9QMR3) [Pinus contorta]
Substrates and products: geranyl diphosphate -> (-)-beta-pinene + diphosphate (product: 75.2% (-)-beta-pinene + 13.1% (-)-alpha-pinene) [Pinus banksiana]; geranyl diphosphate -> (-)-beta-pinene + diphosphate (product: 76.6% (-)-alpha-pinene + 9.9% (-)-beta-pinene) [Pinus contorta]; geranyl diphosphate -> (-)-beta-pinene + diphosphate (product: 80.6% (-)-beta-pinene + 8.4% (-)-alpha-pinene) [Pinus banksiana]; geranyl diphosphate -> (-)-beta-pinene + diphosphate (product: 9% (-)-alpha-pinene + 79% (-)-beta-pinene) [Pinus contorta]
Cloning: expression in Escherichia coli [Pinus contorta, Pinus banksiana]
Names used: TPS-(-)apin1 [Pinus contorta]; TPS-(-)bpin1 [Pinus contorta, Pinus banksiana]; TPS-(-)bpin2 [Pinus banksiana]

Yang, C.Q.; Wu, X.M.; Ruan, J.X.; Hu, W.L.; Mao, Y.B.; Chen, X.Y.; Wang, L.J. Isolation and characterization of terpene synthases in cotton (Gossypium hirsutum) (2013), Phytochemistry, 96, 46-56.
Organisms: Gossypium hirsutum
Protein: TPS3 (U5N0S4) (isoform TPS3)
Substrates and products: geranyl diphosphate -> beta-pinene + diphosphate (product: products are 77% alpha-pinene + 14.7% beta-pinene + 5.5 beta-phellandrene)
KM: 0.793 mM for geranyl diphosphate (30°C, pH not specified in the publication)
Function: physiological function (in isoform TPS3-silenced plants, alpha-pinene, beta-pinene and beta-phellandrene contents decrease by more than 80%, whereas beta-myrcene is unchanged)
Expression: up-regulated (expression is induced upon wounding or methyljasmonate treatment)
Source tissue: cotyledon; hypocotyl; leaf; pericarp; plant ovule
Names used: TPS3

Huang, X.; Xiao, Y.; Koellner, T.G.; Zhang, W.; Wu, J.; Wu, J.; Guo, Y.; Zhang, Y. Identification and characterization of (E)-beta-caryophyllene synthase and alpha/alpha-pinene synthase potentially involved in constitutive and herbivore-induced terpene formation in cotton (2013), Plant Physiol. Biochem., 73, 302-308.
Organisms: Gossypium hirsutum
Protein: TPS3 (U5N0S4)
Substrates and products: geranyl diphosphate -> beta-pinene + diphosphate (product: products are 90% alpha-pinene, 10% beta-pinene)
Expression: up-regulated (upon methyljasmonate treatment, expression is significantly induced in medium and old leaves)
Localisation: chloroplast (sequence contains a chloroplast target signl of 51 amino acids); chloroplast (sequence contains a chloroplasttarget signl of 51 amino acids)
Source tissue: leaf (high expression in young leaf, lower expression in medium and old leaves); root (trace expression)
Subunits: x * 69400, calculated
Molecular weight: 69400 Da (x * 69400, calculated)
pI: 5.8 (calculated)
Names used: TPS2

Wang, H.; Ma, D.; Yang, J.; Deng, K.; Li, M.; Ji, X.; Zhong, L.; Zhao, H. An integrative volatile terpenoid profiling and transcriptomics analysis for gene mining and functional characterization of AvBPPS and AvPS involved in the monoterpenoid biosynthesis in Amomum villosum (2018), Front. Plant Sci., 9, 846 .
Organisms: Wurfbainia villosa
Protein: A0A2Z4K4P3 (i.e. Wurfbainia villosa)
Natural substrates and products: geranyl diphosphate -> beta-pinene + diphosphate
Substrates and products: geranyl diphosphate -> beta-pinene + diphosphate (stereochemistry of the product is not specified in the publication); enzyme AvTPS1 (AvPS or pinene synthase) catalyzes GPP to form alpha-pinene and beta-pinene, the enzyme produces 63% beta-pinene as the major product
Metals and ions: Mg2+ (required)
Function: evolution (the enzyme belongs to the TPS superfamily of enzymes); integrative volatile terpenoid profiling and transcriptomics analysis for mining the corresponding genes involved in volatile terpenoid biosynthesis, overview; physiological function (AvPS (AvTPS1) is not responsible for pinene biosynthesis in the seeds of Amomum villosum, no expression of this gene is detected in the seeds, and the expression of AvPS is not in accordance with the accumulation pattern of pinene in the leaves. But alpha-pinene is widely distributed throughout almost the whole plant, i.e. roots, creeping stems, leaves, pericarp, and seeds. beta-Pinene is found in all the tissues, except seeds. Pinene is a naturally occurring constituent of the essential oils in many plant species that has a relevant role in insect repellency and allelopathy (inhibiting root growth of the tested weed species). Gene AvPS is highly expressed in pericarp, the exterior tissue protecting the fruits against biotic stress, AvPS might be the gene involved in biotic defense in Amonum villosum)
Source tissue: fruit; not in leaves and seeds; pericarp
Cloning: integrative volatile terpenoid profiling and transcriptomics analysis for mining the corresponding genes involved in volatile terpenoid biosynthesis, overview
Names used: AvPS; AvTPS1; cf. EC 4.2.3.119, 4.2.3.121, and 4.2.3.122; pinene synthase; TPS1

Xu, J.; Ai, Y.; Wang, J.; Xu, J.; Zhang, Y.; Yang, D. Converting S-limonene synthase to pinene or phellandrene synthases reveals the plasticity of the active site (2017), Phytochemistry, 137, 34-41 .
Organisms: Mentha spicata
Substrates and products: geranyl diphosphate -> beta-pinene + diphosphate (stereochemistry of the product is not specified in the publication, reaction of recombinantly expressed S-limonene sythase mutant N345A/L423A/S454A enzyme lacking the N-terminal transit peptide); product profiles of mutant enzymes, overview
Metals and ions: Mg2+ (required)
Function: plasticity of the active site; physiological function (mutationally converting S-limonene synthase from Mentha spicata (UniProt ID Q9SW76, EC 4.2.3.16) to beta-pinene synthase (EC 4.2.3.122 and 4.2.3.120) or phellandrene synthase (EC 4.2.3.51) reveals the plasticity of the active site)
Localisation: chloroplast
Source tissue: leaf
Variants: H579A (site-directed mutagenesis, the mutant produces only 56.3% S-limonene); L423A/S454A (site-directed mutagenesis, mutation M2, the mutant shows altered substrate specificity and product profile compared to the wild-type enzyme); M458A (site-directed mutagenesis, the mutant produces only 3.2% S-limonene); S-limonene synthase is converted to pinene or phellandrene synthases by site-directed mutagenesis, product profiles of mutant enzymes, overview; N345A (site-directed mutagenesis, the mutant produces only 20.9%imonene); N345A (site-directed mutagenesis, the mutation enlarges the active site, the mutant shows altered substrate specificity and product profilecompared to the wild-type enzyme); N345A/L423A/S454A (site-directed mutagenesis, mutation M3 enlarges the active site, the mutant shows altered substrate specificity and product profile compared to the wild-type enzyme, the mutant acts as a pinene synthase and produces about 70% pinenes and has about 2fold increase in the yield of overall terpene products); N345A/L423A/S454G (site-directed mutagenesis, mutation M5, the mutant shows altered substrate specificity and product profile compared to the wild-type enzyme, products of M5 are composed of 9.8% alpha-pinene, 52.7% beta-pinene and 13.4% limonene, it has about 2fold increase in the yield of overall terpene products); N345G/L423A/S454A (site-directed mutagenesis, mutation M4, the mutant shows altered substrate specificity and product profile compared to the wild-type enzyme, products of M4 are composed of 18.81% alpha-pinene, 44.00% beta-pinene, and 16.2% limonene); S454A (site-directed mutagenesis, the mutant produces only 73.7% S-limonene); S454A (site-directed mutagenesis, the mutation enlarges the active site, the mutant shows altered substrate specificity and product profile compared to the wild-type enzyme); S454G (site-directed mutagenesis, the mutation enlarges the active site, the mutant shows altered substrate specificity and product profile compared to the wild-type enzyme, the mutant enzyme produces about 46% alpha- and beta-pinenes and only about 52% limonene); T349A (site-directed mutagenesis, the mutant produces only 60.3% limonene); W324A (site-directed mutagenesis, the mutant produces only 18.1% S-limonene)
pH optimum: 7 (assay at)
Temperature optimum: 37 °C (assay at)
Cloning: recombinant expression of GST-tagged S-limonene synthase mutant in Escherichia coli strain BL21(DE3), subcloning in Escherichia coli strain DH5alpha
Purification: recombinant GST-tagged S-limonene synthase mutant from Escherichia coli strain BL21(DE3) by glutathione affinity chromatography
Names used: cf. EC 4.2.3.122; pinene synthase